alpha-methyl-4-phosphonophenylglycine
Rattus norvegicus, Comparative Toxicogenomics Database, MeSH C101185

Effects on cell and tissue processes:
- alpha-methyl-4-phosphonophenylglycine results in increased evoked excitatory postsynaptic potential, in CA1 Region, Hippocampal, Pyramidal Cells (PMID 34536444)
